Class: enzyme

Ligands:
- apabetalone (antagonist; pIC50 6.6; human; PMID 24391744)
- ARV-771 (inhibitor, inhibition; pKd 8.1; human; PMID 27274052)
- GW841819X (inhibitor, inhibition; pIC50 7.6; human; PMID 21568322)
- I-BET151 (inhibitor, inhibition; pIC50 6.6; human; PMID 21964340)
- LY 294002 (inhibitor, inhibition; pKd 6.0; human; PMID 24533473)
- MS363 (inhibitor, inhibition; pKi 6.6; human; PMID 24144283)
- WNY0824 (inhibitor, inhibition; pIC50 6.8; human; PMID 32088495)
- XD14 (inhibitor, inhibition; pKd 6.4; human; PMID 24272870)
- apabetalone (inhibitor, inhibition; pIC50 4.1; human; PMID 24248379)
- apabetalone (inhibitor, inhibition; pIC50 5.3; human; PMID 24248379)
- compound 36 [PMID: 24000170] (inhibitor, inhibition; pIC50 6.3; human; PMID 24000170)
- compound 38 [PMID: 24000170] (inhibitor, inhibition; pIC50 6.6; human; PMID 24000170)
- molibresib (inhibitor, inhibition; pIC50 7.4; human; PMID 21568322)

Target: bromodomain containing 3
Family: Bromodomain kinase (BRDK) family
Genes: human BRD3; mouse Brd3; rat Brd3